ginkgotoxin biosynthesis (MetaCyc pathway; reactions matched in BKMS-react)

1. pyridoxine + S-adenosyl-L-methionine = ginkgotoxin + S-adenosyl-L-homocysteine + H+
   enzyme:  (EC 2.1.1)
   note: |FRAME: S-ADENOSYLMETHIONINE| and |FRAME: PYRIDOXINE| was added to free protein extracts of Ginkgo biloba cell cultures, resulting in gingkotoxin formation |CITS: [10691705]|. The exact mechanism for this reaction is unknown.; natural substrates
   ids: MetaCyc RXN-20798
2. pyridoxal 5'-phosphate + reduced two electron carrier = pyridoxine 5'-phosphate + oxidized electron carrier
   enzyme: no enzyme assigned
   note: natural substrates, generic
   ids: MetaCyc RXN-20906
3. pyridoxine 5'-phosphate + H2O = pyridoxine + phosphate
   enzyme: acid phosphatase (EC 3.1.3.2) [Homo sapiens ACP7, ACP5, ACP1, ACP2, ACP3; Mus musculus Acp7, Acp5, Acp1, Acp2, Acp3; Saccharomyces cerevisiae S288C PHO3, PHO5, PHO11, PHO12, DIA3, LTP1; Escherichia coli K-12 aphA; Arabidopsis thaliana PAP10, PAP11, PAP12, PAP13, PAP15, PAP17, PAP18, PAP19, PAP20, PAP21, PAP22, PAP23]; pyridoxal phosphatase (EC 3.1.3.74) [Homo sapiens PHOSPHO2, PDXP; Mus musculus Phospho2, Pdxp; Escherichia coli K-12 ybhA, yigL]
   note: natural substrates
   ids: KEGG R01911; MetaCyc RXN-14181; SABIO-RK 1965; BRENDA BS374484
Gene names in square brackets are Swiss-Prot proteins with that EC number.